MNXR107000: cholesterol:NAD+ delta7-oxidoreductase

Reaction: NADH + H(+) + 7-dehydrocholesterol = cholesterol + NAD(+)
Mass and charge balanced.
EC numbers: 1.3.1.21 (7-dehydrocholesterol reductase)

The same reaction in each source database:
- KEGG R01451 (cholesterol:NAD+ delta7-oxidoreductase): Cholesterol + NAD+ <=> 7-Dehydrocholesterol + NADH + H+
- ModelSEED rxn01058 (Cholesterol:NAD+ delta7-oxidoreductase; R01451): NAD + Cholesterol = NADH + H+ + Provitamin D3
- ModelSEED rxn32529 (Cholesterol:NAD+ delta7-oxidoreductase; rxn647_r): NADH + H+ + Provitamin D3 = NAD + Cholesterol
